Organism: Homo sapiens

Regulation collected from pathway and interaction resources:
- EGR1 (Early growth response protein 1) induces transcription of [this gene product] [TransmiR; PMID 26376677]
- SNAI2 (Zinc finger protein SNAI2) induces transcription of [this gene product] [TransmiR; PMID 24703882]
- SOX9 (Transcription factor SOX-9) induces transcription of [this gene product] [TransmiR; PMID 23727861]
- ZBTB7A (Zinc finger and BTB domain-containing protein 7A) represses transcription of [this gene product] [TransmiR; PMID 23727861]

Target: hsa-miR-675
Identifier: MIMAT0004284